Curated chemical-gene interactions, Comparative Toxicogenomics Database
Organism: Ovis aries

Interactions in context:
- PTGS1 protein affects the chemical synthesis of the compound (PMID 15688382)

Compound: delta-viniferin (MeSH C477734)
